caffeine degradation II

Source: MetaCyc pathway diagram

Identifier: PWY-6553

Processes:
1. caffeine => 1,3,7-trimethylurate
2. 1,3,7-trimethylurate + a methylated methyl donor => a demethylated methyl donor + 1,3,7,9-tetramethylurate
3. 1,3,7,9-tetramethylurate => O(2),1,7,9-tetramethylurate
4. O(2),1,7,9-tetramethylurate + a demethylated methyl donor => a methylated methyl donor + O(2),1,9-trimethylurate
